Organism: Lactococcus lactis subsp. lactis (strain IL1403) (Streptococcus lactis)

Sub-pathway: 5-phospho-alpha-D-ribose 1-diphosphate from D-ribose 5-phosphate (route I)
Step 1 of 1: Ribose-phosphate pyrophosphokinase 1, gene prs1 (LL0814), UniProt Q9CHB8, EC 2.7.6.1
  D-ribose 5-phosphate + ATP = 5-phospho-alpha-D-ribose 1-diphosphate + AMP + H(+) [RHEA:15609]
  Cofactors: Mg(2+)
  Location: Cytoplasm
  Function: Involved in the biosynthesis of the central metabolite phospho-alpha-D-ribosyl-1-pyrophosphate (PRPP) via the transfer of pyrophosphoryl group from ATP to 1-hydroxyl of ribose-5-phosphate (Rib-5-P).
  Evidence for the pathway: by sequence model
Step 1 of 1: Putative ribose-phosphate pyrophosphokinase 2, gene prs2 (LL1857), UniProt Q9CEI4, EC 2.7.6.1
  D-ribose 5-phosphate + ATP = 5-phospho-alpha-D-ribose 1-diphosphate + AMP + H(+) [RHEA:15609]
  Cofactors: Mg(2+)
  Location: Cytoplasm
  Evidence for the pathway: by sequence model

Pathway: 5-phospho-alpha-D-ribose 1-diphosphate biosynthesis (metabolic intermediate biosynthesis) in Lactococcus lactis subsp. lactis (strain IL1403) (Streptococcus lactis).
